A lipid-related gene of Drosophila melanogaster (LIPID MAPS Proteome Database).

Similarity: Belongs to the beta-ketoacyl-ACP synthases family.
GO function: transferase activity, transferring acyl groups other than amino-acyl groups (IEA)
GO process: fatty acid biosynthetic process (IEA)
Domains: 3-oxoacyl-[acyl-carrier-protein] synthase 2; Beta-ketoacyl synthase, C-terminal; Beta-ketoacyl synthase, N-terminal; Beta-ketoacyl synthase, active site; Thiolase-like; Thiolase-like, subgroup

The entry described above is CG12170, CG12170 gene product from transcript CG12170-RA (Drosophila melanogaster).